Relations of Homo sapiens NPHP1 in PhosphoSitePlus, through Pathway Commons

NPHP1 has its phosphorylation controlled by CSNK2A1 [PMID 16308564]; PTK2B [PMID 21357692]; SRC [PMID 21357692].